Reaction: H2O + 1-Acyl-sn-glycero-3-phosphoethanolamine <-> Fatty acid + sn-Glycero 3-phosphoethanolamine (SABIO-RK)